Reaction: octan-1-ol + 2 Oxidized rubredoxin + H2O = octane + O2 + 2 Reduced rubredoxin
Not balanced or not checked.
Compounds:
- octan-1-ol (MNXM2410; chebi:16188), C8H18O, charge 0, SMILES CCCCCCCCO
- Oxidized rubredoxin (MNXM739057; keggC:C00435)
- H2O (WATER; mnx:WATER), H2O, charge 0, SMILES [H]O[H]
- octane (MNXM5860; chebi:17590), C8H18, charge 0, SMILES CCCCCCCC
- O2 (MNXM735438; chebi:15379), O2, charge 0, SMILES O=O
- Reduced rubredoxin (MNXM739109; keggC:C00340)

The same reaction in each source database:
- KEGG: Octane + 2 Reduced rubredoxin + Oxygen + 2 H+ <=> 1-Octanol + 2 Oxidized rubredoxin + H2O

Names: octane,reduced-rubredoxin:oxygen 1-oxidoreductase; alkane 1-monooxygenase
EC numbers: 1.14.15.3 (alkane 1-monooxygenase)
Source identifiers: KEGG R02879
MetaNetX MNXR147891
